Relations of Homo sapiens PPP1R3F in Comparative Toxicogenomics Database, through Pathway Commons
This database curates links between chemicals and genes. Its gene-to-gene pairs are inferred by rule, often only because both genes are linked to the same chemical, so the cited papers may not show a direct effect.

PPP1R3F has its expression controlled by INS [PMID 28628672].
PPP1R3F is affected by 3-isobutyl-1-methyl-7H-xanthine [PMID 28628672]; 4,4'-sulfonyldiphenol [PMID 28628672]; N(alpha)-methyl-L-tryptophan [PMID 31054353]; acrylamide [PMID 32763439]; aristolochic acid A [PMID 33212167]; benzo[a]pyrene [PMID 27901495]; cisplatin [PMID 27392435]; dexamethasone [PMID 28628672]; indometacin [PMID 28628672]; naphthoquinone [PMID 23811387]; paracetamol [PMID 29067470]; valproic acid [PMID 29154799].